Organism: Rattus norvegicus (Rat)

Member: 2-(3-amino-3-carboxypropyl)histidine synthase subunit 2, gene Dph2, UniProt Q568Y2
  Cofactors: [4Fe-4S] cluster
  Function: Required for the first step of diphthamide biosynthesis, a post-translational modification of histidine which occurs in elongation factor 2 (By similarity). DPH1 and DPH2 transfer a 3-amino-3-carboxypropyl (ACP) group from S-adenosyl-L-methionine (SAM) to a histidine residue, the reaction is assisted by a reduction system comprising DPH3 and a NADH-dependent reductase (By similarity). Facilitates the reduction of the catalytic iron-sulfur cluster found in the DPH1 subunit (By similarity).
  Evidence for the pathway: curator inference
Member: Diphthine--ammonia ligase, gene Dph6, UniProt Q5M9F5, EC 6.3.1.14
  diphthine-[translation elongation factor 2] + NH4(+) + ATP = diphthamide-[translation elongation factor 2] + AMP + diphosphate + H(+) [RHEA:19753]
  Function: Amidase that catalyzes the last step of diphthamide biosynthesis using ammonium and ATP. Diphthamide biosynthesis consists in the conversion of an L-histidine residue in the translation elongation factor eEF-2 (EEF2) to diphthamide (By similarity).

Pathway: peptidyl-diphthamide biosynthesis (protein modification) in Rattus norvegicus (Rat).
